Pathway figure: Apoptosis and p53 signaling related to Cr(VI) exposure
Paper: High-Throughput Screening Data Interpretation in the Context of In Vivo Transcriptomic Responses to Oral Cr(VI) Exposure. Julia E. Rager, et al. Toxicol Sci. 2017 Jul;158(1):199-212. PMC5837509, Figure 2
Automatic matches of the figure's words to Homo sapiens gene names (unchecked): BID, BCL2, BAD, ENDOG, MCL1, HTRA2, BAX, CYCS, DIABLO, ROCK1, GAS2, CAD, ATM, HP, 100187907, CETP, CTD

Caption: Apoptosis and p53 signaling related to Cr(VI) exposure. Molecules altered by in vitro exposure to Cr(VI), as identified through HTS Tox21 data and CTD, are enriched for (A) apoptosis signaling and (C) p53 signaling. Genes showing dose-dependent changes in expression after 90 days of exposure to Cr(VI) in the mouse duodenum are enriched for (B) apoptosis signaling but not (D) p53 signaling. No genes relevant to p53/DNA damage signaling within the canonical apoptosis pathway showed altered expression in vivo, as marked by the red asterisks. Note that pathways associated with 7 days of exposure to Cr(VI) in the mouse duodenum are not displayed, as there was no enrichment for apoptosis or p53 signaling in these tissues.
